Caption: Proposed mechanism for estrogen-mediated pathway for release of ER stress caused by SARS-CoV-2 infection. Translation of CoV genome starts right after its infection to host cell. Translation results in production of structural and nonstructural proteins of CoV. Both types of proteins cause stress in ER by forming double membrane vesical, glycosylation and depleting ER lipids. ER stress leads to activation of estrogen mediated signaling pathways, which activate UPR. Estrogen governs degradation of PIP2 into DAG and IP3 with the help of phospholipase C. IP3 starts in-fluxing Ca+2 ions that helps in UPR activation. GRP78 and XBP1 also help in activation of UPR under the influence of estrogen. DAG = diacylglycerol, PIP2= phosphotidylinositol 4,5-bisphosphate, IP3 = inositol triphosphate, XBP1 = X-box binding protein, GRP78 = 78 kDa glucose-regulated protein genes, Pp1 = structural ptotein, nsp = nonstructural proteins of CoV, ATF6 = activating transcription factor 6, PERK = PKR like endoplasmic reticulum kinase and IRE1 = inositol requiring enzyme 1.
Paper: Estrogen shields women from COVID-19 complications by reducing ER stress. Sana Shabbir, et al. Med Hypotheses. 2020 Oct;143:110148-110148. PMC7390780, F1
Pathway figure: Proposed mechanism for estrogen-mediated pathway for release of ER stress caused by SARS-CoV-2 infection
